Guaiacol
KEGG compound C15572

Properties:
- Formula: C7H8O2
- Exact mass: 124.0524
- Mol weight: 124.1372

Reactions:
- S-Adenosyl-L-methionine + Catechol <=> S-Adenosyl-L-homocysteine + Guaiacol (R07330, EC 2.1.1.6)

Comment:
- Generic compound in reaction hierarchy
- Guaiacol (non-generic)

Cross-references:
- PubChem: 17396564
- ChEBI: 28591
- PDB-CCD: JZ3[PDBj]
- NIKKAJI: J3.217D
